Ligand: RGFP109
Type: synthetic organic

Targets:
1. histone deacetylase 1 [HDAC1] (inhibitor, inhibition, selective; pKi 7.5; human; PMID 20098685)
2. histone deacetylase 3 [HDAC3] (inhibitor, inhibition, selective; pKi 8.3; human; PMID 20098685)